Poly-beta-1,6-N-acetyl-D-glucosamine export protein (pgaA, b1024, UniProt P69434)

Organism: Escherichia coli K-12 MG1655
General function: transport
Specific function: Exports the biofilm adhesin polysaccharide poly-beta-1,6-N-acetyl-D-glucosamine (PGA) across the outer membrane. The PGA transported seems to be partially N-deacetylated since N-deacetylation of PGA by PgaB is needed for PGA export through the PgaA porin.Required for the synthesis of the beta-1,6-GlcNAc polysaccharide (PGA or poly-GlcNAc) that seems to serve as a biofilm adhesin.

Gene Ontology
Function: cell outer membrane; integral component of membrane; substrate-specific transmembrane transporter activity; transmembrane transport; transport